Left side:
- (3S)-hydroxy-(5Z)-hexadecenoyl-CoA [(3S)-hydroxy-(5Z)-hexadec-5-enoyl-CoA(4−)]: CHEBI:232911; formula C37H60N7O18P3S, charge -4; SMILES CCCCCCCCCC/C=C\C[C@H](O)CC(=O)SCCNC(=O)CCNC(=O)[C@H](O)C(C)(C)COP(=O)([O-])OP(=O)([O-])OC[C@H]1O[C@@H](n2cnc3c(N)ncnc32)[C@H](O)[C@@H]1OP(=O)([O-])[O-]
- NAD(+) [NAD(1−)]: CHEBI:57540; formula C21H26N7O14P2, charge -1; SMILES NC(=O)c1ccc[n+]([C@@H]2O[C@H](COP(=O)([O-])OP(=O)([O-])OC[C@H]3O[C@@H](n4cnc5c(N)ncnc54)[C@H](O)[C@@H]3O)[C@@H](O)[C@H]2O)c1
Right side:
- 3-oxo-(5Z)-hexadecenoyl-CoA [3-oxo-(5Z)-hexadec-5-enoyl-CoA(4−)]: CHEBI:232912; formula C37H58N7O18P3S, charge -4; SMILES CCCCCCCCCC/C=C\CC(=O)CC(=O)SCCNC(=O)CCNC(=O)[C@H](O)C(C)(C)COP(=O)([O-])OP(=O)([O-])OC[C@H]1O[C@@H](n2cnc3c(N)ncnc32)[C@H](O)[C@@H]1OP(=O)([O-])[O-]
- NADH [NADH(2−)]: CHEBI:57945; formula C21H27N7O14P2, charge -2; SMILES NC(=O)C1=CN([C@@H]2O[C@H](COP(=O)([O-])OP(=O)([O-])OC[C@H]3O[C@@H](n4cnc5c(N)ncnc54)[C@H](O)[C@@H]3O)[C@@H](O)[C@H]2O)C=CC1
- H(+) [hydron]: CHEBI:15378; formula H, charge 1; SMILES [H+]
Reaction SMILES (left to right): CCCCCCCCCC/C=C\C[C@H](O)CC(=O)SCCNC(=O)CCNC(=O)[C@H](O)C(C)(C)COP(=O)([O-])OP(=O)([O-])OC[C@H]1O[C@@H](N2C=NC3=C2N=CN=C3N)[C@H](O)[C@@H]1OP(=O)([O-])[O-].NC(=O)C1=CC=C[N+]([C@@H]2O[C@H](COP(=O)([O-])OP(=O)([O-])OC[C@H]3O[C@@H](N4C=NC5=C4N=CN=C5N)[C@H](O)[C@@H]3O)[C@@H](O)[C@H]2O)=C1>>CCCCCCCCCC/C=C\CC(=O)CC(=O)SCCNC(=O)CCNC(=O)[C@H](O)C(C)(C)COP(=O)([O-])OP(=O)([O-])OC[C@H]1O[C@@H](N2C=NC3=C2N=CN=C3N)[C@H](O)[C@@H]1OP(=O)([O-])[O-].NC(=O)C1=CN([C@@H]2O[C@H](COP(=O)([O-])OP(=O)([O-])OC[C@H]3O[C@@H](N4C=NC5=C4N=CN=C5N)[C@H](O)[C@@H]3O)[C@@H](O)[C@H]2O)C=CC1.[H+]
Status: preliminary, chemically balanced.

Enzymes curated in Swiss-Prot (4 proteins, 4 organisms):
- Homo sapiens (Human): HADHA, Trifunctional enzyme subunit alpha, mitochondrial (P40939; physiological direction left-to-right; curator inference; PMID:1550553, PMID:38372965, PMID:8163672, PMID:8651282)
- Mus musculus (Mouse): Hadha, Trifunctional enzyme subunit alpha, mitochondrial (Q8BMS1; physiological direction left-to-right; by similarity)
- Rattus norvegicus (Rat): Hadha, Trifunctional enzyme subunit alpha, mitochondrial (Q64428; physiological direction left-to-right; by similarity)
- Sus scrofa (Pig): HADHA, Trifunctional enzyme subunit alpha, mitochondrial (Q29554; physiological direction left-to-right; by similarity)

Literature: PMID:26474213

These participants make up RHEA:83395: (3S)-hydroxy-(5Z)-hexadecenoyl-CoA + NAD(+) = 3-oxo-(5Z)-hexadecenoyl-CoA + NADH + H(+)
Gene Ontology function: GO:0016509 long-chain (3S)-3-hydroxyacyl-CoA dehydrogenase (NAD+) activity
Comment: Inferred from experimental evidence in parent RHEA:52656.
Specific form of: a long-chain (3S)-3-hydroxy fatty acyl-CoA + NAD(+) = a long-chain 3-oxo-fatty acyl-CoA + NADH + H(+) (RHEA:52656)
